Candidate Homo sapiens genes, from OCR of the figure and alias matching: PPAT, GART, PFAS, PAICS, ADSL, ATIC

Caption: The initial substrate in DNPS is phosphoribosyl pyrophosphate (PRPP). Six enzymes are involved in DNPS and the purinosome multienzyme complex: phosphoribosyl pyrophosphate amidotransferase (PPAT), the trifunctional enzyme GART (glycinamide ribonucleotide synthetase/glycinamide ribonucleotide transformylase/aminoimidazole ribonucleotide synthetase), phosphoribosylformylglycinamidine synthetase (PFAS), the bifunctional enzyme PAICS (phosphoribosylaminoimidazole carboxylase/phosphoribosylaminoimidazolesuccinocarboxamide synthetase), adenylosuccinate lyase (ADSL), and the bifunctional enzyme ATIC (5-aminoimidazole-4-carboxamide ribonucleotide transformylase/inosine monophosphate cyclohydrolase). The final product is inosine monophosphate (IMP). IMP is converted into adenosine monophosphate (AMP) and guanosine monophosphate (GMP) and is also degraded to uric acid via the degradation pathway. The hypoxanthine intermediate can be recycled by the enzyme hypoxanthine-guanine phosphoribosyltransferase (HGPRT) into IMP or GMP.
Paper: Study of purinosome assembly in cell-based model systems with de novo purine synthesis and salvage pathway deficiencies. Veronika Baresova, et al. PLoS One. 2018;13(7):e0201432. PMC6066232, Fig 1
Pathway figure: Study of purinosome assembly in cell-based model systems with de novo purine synthesis and salvage pathway deficiencies
